A lipid-related gene of Homo sapiens (LIPID MAPS Proteome Database).

EC Number: 1.1.1.62
Catalytic Activity: 17-beta-estradiol + NAD(P)(+) = estrone + NAD(P)H.
Function: Favors the reduction of estrogens and androgens. Also has 20-alpha-HSD activity. Uses preferentially NADH.
Pathway: Steroid biosynthesis; estrogen biosynthesis.
Similarity: Belongs to the short-chain dehydrogenases/reductases (SDR) family.
Subcellular Location: Cytoplasm.
Subunit: Homodimer.
KEGG pathways: Ovarian steroidogenesis; Steroid hormone biosynthesis
GO function: catalytic activity (TAS); estradiol 17-beta-dehydrogenase activity (TAS)
GO process: bone development (IEA); cellular response to metal ion (IEA); estrogen biosynthetic process (TAS); estrogen metabolic process (TAS); small molecule metabolic process (TAS); steroid biosynthetic process (TAS); steroid metabolic process (TAS); testosterone biosynthetic process (IEA)
GO component: cytoplasm (IDA); cytosol (TAS); nuclear membrane (IDA); nucleus (IDA)
Domains: 17beta-dehydrogenase; Glucose/ribitol dehydrogenase; NAD(P)-binding domain; Short-chain dehydrogenase/reductase SDR; Short-chain dehydrogenase/reductase, conserved site

Name of this entry: HSD17B1, hydroxysteroid (17-beta) dehydrogenase 1 (Homo sapiens).